MNXR144589: beta-Cyclopiazonate:(acceptor) oxidoreductase (cyclizing)

Reaction: AH2 + alpha-cyclopiazonate = A + beta-cyclopiazonate
Not balanced or not checked.
Compounds:
- AH2 (MNXM1102421; seedM:cpd11610)
- alpha-cyclopiazonate (MNXM736223; chebi:58256), C20H19N2O3, charge -1, SMILES C/C([O-])=C1\C(=O)[C@@H]2[C@H]3C4=CNC5=CC=CC(=C54)C[C@H]3C(C)(C)N2C1=O
- A (MNXM35; chebi:13193), H4*, charge 0, SMILES [H][*]([H])([H])[H]
- beta-cyclopiazonate (MNXM737228; chebi:58067), C20H21N2O3, charge -1, SMILES CC(C)=CCC1=C2C(C[C@@H]3NC(=O)/C(=C(/C)[O-])C3=O)=CNC2=CC=C1
EC numbers: 1.21.99.1 (beta-cyclopiazonate dehydrogenase)

The same reaction in each source database:
- ModelSEED rxn06580 (beta-Cyclopiazonate:(acceptor) oxidoreductase (cyclizing); R04080): beta-Cyclopiazonate + A = alpha-Cyclopiazonate + AH2
